# CooA - Desulfovibrionales

Organism: Desulfovibrionales
Source: RegPrecise 3
Regulator type: Transcription factor
Genomes: Desulfovibrio desulfuricans G20 (2 genes); Desulfovibrio vulgaris Hildenborough (2 genes); Desulfovibrio vulgaris str. Miyazaki F (2 genes); Desulfohalobium retbaense DSM 5692 (2 genes); Desulfovibrio desulfuricans subsp. desulfuricans str. ATCC 27774 (2 genes); Desulfomicrobium baculatum DSM 4028 (2 genes); Desulfovibrio salexigens DSM 2638 (2 genes); Desulfovibrio magneticus RS-1 (2 genes)
Most common sites: TGTCAGCCAGCCGACA, TGTCGGCTAGCCGACA, TGTCAGCCAGCTGACA, TGTCAGCTAGGCGACA, TGTCGGGTACCCGACA, TGTCGGCAATCTGACA

Regulated gene orthologs, most conserved first:
- cooS (Carbon monoxide dehydrogenase CooS subunit (EC 1.2.99.2)): 8 of 8 genomes (Dde_3028, DVU2098, DvMF_2233, Dret_1234, Ddes_0382, Dbac_0934, Desal_2508, DMR_25780)
- cooC (CO dehydrogenase accessory protein CooC (nickel insertion)): 8 of 8 genomes (Dde_3029, DVU2099, DvMF_2232, Dret_1235, Ddes_0381, Dbac_0933, Desal_2507, DMR_25790)

Biological process: Carbon monoxide utilization
Regulator family: CRP
